Reaction: NADH + 6-Carboxyhex-2-enoyl-CoA = 4 H(+) + 6-carboxyhexanoyl-CoA + NAD(+)
Mass and charge balanced.
Compounds:
- NADH (MNXM10; chebi:57945), C21H27N7O14P2, charge -2, SMILES NC(=O)C1=CN([C@@H]2O[C@H](COP(=O)([O-])OP(=O)([O-])OC[C@H]3O[C@@H](N4C=NC5=C4N=CN=C5N)[C@H](O)[C@@H]3O)[C@@H](O)[C@H]2O)C=CC1
- 6-Carboxyhex-2-enoyl-CoA (MNXM1371487; keggC:C06723), C28H44N7O19P3S, charge 0, SMILES CC(C)(COP(=O)(O)OP(=O)(O)OC[C@H]1O[C@@H](N2C=NC3=C2N=CN=C3N)[C@H](O)[C@@H]1OP(=O)(O)O)[C@@H](O)C(=O)NCCC(=O)NCCSC(=O)/C=C/CCCC(=O)O
- H(+) (MNXM1; mnx:PROTON), H, charge 1, SMILES [H+]
- 6-carboxyhexanoyl-CoA (MNXM727687; chebi:57360), C28H41N7O19P3S, charge -5, SMILES CC(C)(COP(=O)([O-])OP(=O)([O-])OC[C@H]1O[C@@H](N2C=NC3=C2N=CN=C3N)[C@H](O)[C@@H]1OP(=O)([O-])[O-])[C@@H](O)C(=O)NCCC(=O)NCCSC(=O)CCCCCC(=O)[O-]
- NAD(+) (MNXM8; chebi:57540), C21H26N7O14P2, charge -1, SMILES NC(=O)C1=CC=C[N+]([C@@H]2O[C@H](COP(=O)([O-])OP(=O)([O-])OC[C@H]3O[C@@H](N4C=NC5=C4N=CN=C5N)[C@H](O)[C@@H]3O)[C@@H](O)[C@H]2O)=C1

The same reaction in each source database:
- KEGG: Pimeloyl-CoA + NAD+ <=> 6-Carboxyhex-2-enoyl-CoA + NADH + H+
- MetaCyc: pimeloyl-CoA + NAD+ => H+ + NADH + 2,3-didehydropimeloyl-CoA
- ModelSEED: NAD + Pimeloyl-CoA = NADH + H+ + 6-Carboxyhex-2-enoyl-CoA

Names: pimeloyl-CoA:NAD+ oxidoreductase; R05311; pimeloyl-CoA dehydrogenase
EC numbers: 1.3.1.62 (pimeloyl-CoA dehydrogenase)
Source identifiers: KEGG R05311, MetaCyc 1.3.1.62-RXN, ModelSEED rxn03622
MetaNetX MNXR195823
